Regulated operon: ynzD
Organism: Bacillus subtilis 168
Source: DBTBS 4.1

Genes
Genes Synonyms Direction Genome position Function COG ID
ynzD
- 1922841..1923014

 

Operon evidence: Genome analysis
Reference: Schiott T, et al. (1997)

Promoters

No Data

Terminator

Terminator sequence Absolute position Position from stop codon Free energy [kcal/mol] Downstream of
AAAAACCCGTATAAGGGTTTTTTATTTTATAA
     >>>      <<<
1922814..1922825
16..27
-4.9
ynzD
